Pathway: phospholipid metabolism
Organism: Carboxydothermus hydrogenoformans (strain ATCC BAA-161 / DSM 6008 / Z-2901)

Class: Lipid metabolism

Member: Phosphate acyltransferase, gene plsX (CHY_1451), UniProt Q3AC51, EC 2.3.1.274
  a fatty acyl-[ACP] + phosphate = an acyl phosphate + holo-[ACP] [RHEA:42292]
  Location: Cytoplasm
  Function: Catalyzes the reversible formation of acyl-phosphate (acyl-PO(4)) from acyl-[acyl-carrier-protein] (acyl-ACP). This enzyme utilizes acyl-ACP as fatty acyl donor, but not acyl-CoA.
  Evidence for the pathway: by sequence model
Member: Glycerol-3-phosphate acyltransferase, gene plsY (CHY_1918), UniProt Q3AAU7, EC 2.3.1.275
  an acyl phosphate + sn-glycerol 3-phosphate = a 1-acyl-sn-glycero-3-phosphate + phosphate [RHEA:34075]
  Location: Cell membrane; Multi-pass membrane protein
  Function: Catalyzes the transfer of an acyl group from acyl-phosphate (acyl-PO(4)) to glycerol-3-phosphate (G3P) to form lysophosphatidic acid (LPA). This enzyme utilizes acyl-phosphate as fatty acyl donor, but not acyl-CoA or acyl-ACP.
  Evidence for the pathway: by sequence model
